Targeting the Hippo signaling pathway
The Hippo Signaling Pathway in Drug Resistance in Cancer. Renya Zeng, et al. Cancers (Basel). 2021 Jan;13(2):318. PMC7830227, F2

Targeting the Hippo signaling pathway. Both forskolin and PDE inhibitors elevate the cellular level of cAMP, which facilitates LATS1/2 kinase activity, and consequently leads to YAP phosphorylation, cytoplasmic accumulation and degradation. In addition, dobutamine and statins also induce the phosphorylation of YAP/TAZ. Verteporfin and Super-TDU act as YAP/TAZ inhibitors through blocking the physical interaction between YAP/TAZ and TEADs. The transcription of YAP/TAZ target genes can be impeded by CDK9 inhibitors and BET inhibitors, which block the CDK9 or BRD4-involved transcription process.

Automatic matches of the figure's words to Homo sapiens gene names (unchecked): MST1, LATS1, BRD4, CDK9
